MNXR155436: Transport of CysGluHis, Extracellular

Reaction: PMF (MNXM01) [side 1] + Cystyl-Glutamyl-Histidine (MNXM744679) [side 1] = PMF (MNXM01) [side 2] + Cystyl-Glutamyl-Histidine (MNXM744679) [side 2]
Mass and charge balanced. Transport between compartments.

The same reaction in each source database:
- BiGG CYSGLUHISt (Transport of CysGluHis, Extracellular): H+ [cytosol] + Cystyl-Glutamyl-Histidine [cytosol] = H+ [extracellular] + Cystyl-Glutamyl-Histidine [extracellular]
- VMH CYSGLUHISt: h [extracellular] + Cystyl-Glutamyl-Histidine [extracellular] => h [cytosol] + Cystyl-Glutamyl-Histidine [cytosol]
